Organism: Staphylococcus aureus (strain USA300 / TCH1516)

Sub-pathway: L-glutamate from L-proline
Step 2 of 2: 1-pyrroline-5-carboxylate dehydrogenase, gene rocA (USA300HOU_2549), UniProt A8Z3F5, EC 1.2.1.88
  L-glutamate 5-semialdehyde + NAD(+) + H2O = L-glutamate + NADH + 2 H(+) [RHEA:30235]
  Function: Oxidizes L-glutamate 5-semialdehyde (the open-chain tautomer of 1-pyrroline-5-carboxylate/P5C) to L-glutamate in the second step of proline degradation.
  Evidence for the pathway: by sequence model

Pathway: L-proline degradation into L-glutamate (amino-acid degradation) in Staphylococcus aureus (strain USA300 / TCH1516).
